Regulated entity: MN1
Type: protein
Organism: Homo sapiens
Identifier: Q10571
Protein name: Transcriptional activator MN1

Curated causal relations that act on it:
EP300 (Histone acetyltransferase p300) up-regulates MN1 by binding.
  Evidence (PMID 12569362; Homo sapiens): Our results indicate that mn1 is a transcription coactivator rather than a sequence-specific transcription factor, and that it may stimulate rar/rxr-mediated transcription through interaction with p160 and p300.